Pathway figure: Working model of lipid synthesis induces by PPAR and cell cycle regulation in GCs after MLN4924 treatment
Paper: Integrated analysis reveals the regulatory mechanism of the neddylation inhibitor MLN4924 on the metabolic dysregulation in rabbit granulosa cells. Mengjuan Chen, et al. BMC Genomics. 2024;25(NA). PMC10916191, F8
Text mining of the figure suggests these Homo sapiens genes: CD36, EBP, ACSS2, FASN, BAX, PCNA, CDK4, BCL2, CCND1, CDK6

Caption: Working model of lipid synthesis induces by PPAR and cell cycle regulation in GCs after MLN4924 treatment. Rabbit follicular granulosa cells were isolated and treated with MLN4924, followed by transcriptomic and metabolomic sequencing. MLN4924 inhibits the intracellular neddylation process upon entering granulosa cells, impairing the PPAR signaling pathway, while also inducing apoptosis and cell proliferation in GCs. Inhibition of PPARα/γ down-regulates the target genes FABP3, FABP4, CD36, and LPL, which are involved in lipid transport, resulting in reduced fatty acid uptake. Similarly, the expression of CPT1 and CPT2 is also reduced, potentially inhibiting the process of fatty acid β-oxidation. ACSS2, responsible for linking acetate to CoA to produce acetyl-CoA, also shows reduced expression, affecting the availability of raw materials for fatty acid synthesis. Therefore, blocking neddylation within granulosa cells inhibited PPAR-mediated lipid metabolism and interfered with cell cycle progression
